Signalling family: ADGRE signalling
Organism: Mus musculus
Source: CellChatDB v2

Ligand -> receptor pairs (+ joins subunits):
1. Thy1 -> Adgre5 (cell-cell contact; PMID 31462748)
2. Itgav+Itgb1 -> Adgre5 (cell-cell contact; PMID 31462748)
3. Itgav+Itgb3 -> Adgre5 (cell-cell contact; PMID 31462748)
4. Cd55 -> Adgre5 (cell-cell contact; PMID 31462748)
5. Cd55b -> Adgre5 (cell-cell contact; PMID 31462748)
6. Lpar1 -> Adgre5 (cell-cell contact; PMID 31462748)
7. Lpar2 -> Adgre5 (cell-cell contact; PMID 31462748)
8. Lpar3 -> Adgre5 (cell-cell contact; PMID 31462748)
9. Sftpd -> Adgre5 (cell-cell contact; PMID 31462748)

Ligand-side genes: Cd55 (Complement decay-accelerating factor, GPI-anchored); Cd55b (Complement decay-accelerating factor transmembrane isoform); Itgav (Integrin alpha-V); Itgb1 (Integrin beta-1); Itgb3 (Integrin beta-3); Lpar1 (Lysophosphatidic acid receptor 1); Lpar2 (Lysophosphatidic acid receptor 2); Lpar3 (Lysophosphatidic acid receptor 3); Sftpd (Pulmonary surfactant-associated protein D); Thy1 (Thy-1 membrane glycoprotein)
Receptor genes: Adgre5 (Adhesion G protein-coupled receptor E5)